13C isotopomer profiles of amino acids in intracellular M
Intracellular Mycobacterium leprae Utilizes Host Glucose as a Carbon Source in Schwann Cells. Khushboo Borah, et al. mBio. 2019 Nov-Dec;10(6):e02351-19. PMC6918074, FIG 2

13C isotopomer profiles of amino acids in intracellular M. leprae versus M. tuberculosis (Mtb). (A) Amino acid profiles are plotted on a metabolic map showing the reactions for the TCA cycle, glycolysis, PPP, and anaplerotic pathway (ANA). M+1, M+2, M+3, M+4, M+5, M+6, M+7, M+8, and M+9 are the mass isotopomer families. Proportional increases or decreases in the 13C abundance of mass isotopomers of a metabolite are indicated by a single gradient. The isotopomer family occupying the highest proportion of 13C is shown with the highest color intensity. The metabolites are malate oxaloacetate (MALOAA), fumarate (FUM), succinate (SUC), succinyl coenzyme A (SUCCOA), 2-oxoglutarate (OXG), isocitrate (ICIT), citrate (CIT), acetyl coenzyme A (ACCOA), pyruvate (PYR), phosphoglyceric acid (PGA), glyceraldehyde-3-phosphate (GAP), fructose-6-bisphosphate (FBP), fructose-6-phosphate (F6P), glucose-6-phosphate (G6P), pentose-5-phosphate (P5P), erythrose-4-phsophate (E4P), sedoheptulose-7-phosphate (S7P), ketoisovalerate (KIV), chorismate (CHOR), histidine (HIS), glutamine (GLN), glutamic acid (GLU), lysine (LYS), methionine (MET), and arginine (ARG). Measurements for M. leprae and M. tuberculosis are averages ± SD from three independent infection experiments ( and ). Statistically significant changes (P < 0.05) between the quantitative proportions of M. leprae and M. tuberculosis obtained by Student’s t test are indicated by an asterisk.
